LATS1: innate immunity interactions
Curated in InnateDB. Organism: Homo sapiens.

APP interacts with LATS1 (physical association). protein array, PMID 21832049